MNXR198492: S-adenosyl-L-methionine:2-methyl-6-phytyl-1,4-benzoquinol C3-methyltransferase

Reaction: S-adenosyl-L-homocysteine + H(+) + 2,3-dimethyl-6-phytylbenzene-1,4-diol = S-adenosyl-L-methionine + 2-methyl-6-phytyl-1,4-benzene-1,4-diol
Mass and charge balanced.
EC numbers: 2.1.1.-; 2.1.1.295 (2-methyl-6-phytyl-1,4-hydroquinone methyltransferase)

The same reaction in each source database:
- KEGG R07501 (S-adenosyl-L-methionine:2-methyl-6-phytyl-1,4-benzoquinol C3-methyltransferase): 2-Methyl-6-phytylquinol + S-Adenosyl-L-methionine <=> 2,3-Dimethyl-5-phytylquinol + S-Adenosyl-L-homocysteine
- MetaCyc RXN-2542: S-adenosyl-L-methionine + 2-methyl-6-phytyl-1,4-benzoquinol => H+ + 2,3-dimethyl-6-phytyl-1,4-benzoquinol + S-adenosyl-L-homocysteine
- Rhea 37979: 2-methyl-6-phytyl-1,4-benzene-1,4-diol + S-adenosyl-L-methionine = 2,3-dimethyl-6-phytylbenzene-1,4-diol + S-adenosyl-L-homocysteine + H(+)
- ModelSEED rxn07332 (R07501; S-adenosyl-L-methionine:2-methyl-6-phytyl-1,4-benzoquinol C3-methyltransferase): S-Adenosyl-L-methionine + 2-Methyl-6-phytylquinol = S-Adenosyl-homocysteine + H+ + 2,3-Dimethyl-5-phytylquinol
- ModelSEED rxn23797 (RXN-2542.d; S-adenosyl-L-methionine:2-methyl-6-phytyl-1,4-benzoquinol C3-methyltransferase): S-Adenosyl-L-methionine + 2-Methyl-6-phytylquinol = S-Adenosyl-homocysteine + H+ + 2,3-Dimethyl-5-phytylquinol
